Pathway: AMP biosynthesis via de novo pathway
Organism: Xylella fastidiosa (strain M23)

Class: Purine metabolism

Sub-pathway: AMP from IMP
Step 1 of 2: Adenylosuccinate synthetase, gene purA (XfasM23_1719), UniProt B2I7V8, EC 6.3.4.4
  IMP + L-aspartate + GTP = N(6)-(1,2-dicarboxyethyl)-AMP + GDP + phosphate + 2 H(+) [RHEA:15753]
  Cofactors: Mg(2+)
  Location: Cytoplasm
  Evidence for the pathway: by sequence model
